MNXR166927: reaction in the MetaNetX namespace

Reaction: NADH + 3-(4-hydroxycyclohex-2-en-1-ylidene)pyruvate + H(+) = NAD(+) + tetrahydro-4-hydroxyphenylpyruvate
Mass and charge balanced.
Compounds:
- NADH (MNXM10; chebi:57945), C21H27N7O14P2, charge -2, SMILES NC(=O)C1=CN([C@@H]2O[C@H](COP(=O)([O-])OP(=O)([O-])OC[C@H]3O[C@@H](N4C=NC5=C4N=CN=C5N)[C@H](O)[C@@H]3O)[C@@H](O)[C@H]2O)C=CC1
- 3-(4-hydroxycyclohex-2-en-1-ylidene)pyruvate (MNXM114241; chebi:64789), C9H9O4, charge -1, SMILES O=C([O-])C(=O)C=C1C=CC(O)CC1
- H(+) (MNXM1; mnx:PROTON), H, charge 1, SMILES [H+]
- NAD(+) (MNXM8; chebi:57540), C21H26N7O14P2, charge -1, SMILES NC(=O)C1=CC=C[N+]([C@@H]2O[C@H](COP(=O)([O-])OP(=O)([O-])OC[C@H]3O[C@@H](N4C=NC5=C4N=CN=C5N)[C@H](O)[C@@H]3O)[C@@H](O)[C@H]2O)=C1
- tetrahydro-4-hydroxyphenylpyruvate (MNXM97118; chebi:64790), C9H11O4, charge -1, SMILES O=C([O-])C(=O)CC1C=CC(O)CC1

The same reaction in each source database:
- Rhea 33823: 3-(4-hydroxycyclohex-2-en-1-ylidene)pyruvate + NADH + H(+) = tetrahydro-4-hydroxyphenylpyruvate + NAD(+)
